3-iodotyrosine
organism not stated, Comparative Toxicogenomics Database, MeSH C523964

3-iodotyrosine results in decreased activity of protein:
- TH (PMID 17498763)
